MNXR179918: R_Protein_synthesis_c

Reaction: 1.153 L-alanine + 1.509 L-leucine + 0.091 L-histidine + 0.762 L-proline + 5.7e-05 L-lysine + 0.414 L-aspartate + 0.175 L-threonine + 0.249 L-valine + 0.044 glycine + 0.464 L-isoleucine + 0.612 L-serine + 0.123 L-methionine + 0.096 L-arginine + 1.527 L-glutamate + 0.004 L-tryptophan + 0.313 L-phenylalanine + 0.244 L-tyrosine + 0.031 L-cystine = Protein
Not balanced or not checked.
Compounds:
- L-alanine (MNXM1105732; chebi:57972), C3H7NO2, charge 0, SMILES C[C@H]([NH3+])C(=O)[O-]
- L-leucine (MNXM1106761; chebi:57427), C6H13NO2, charge 0, SMILES CC(C)C[C@H]([NH3+])C(=O)[O-]
- L-histidine (MNXM1107769; chebi:57595), C6H9N3O2, charge 0, SMILES [NH3+][C@@H](CC1=CNC=N1)C(=O)[O-]
- L-proline (MNXM114; chebi:60039), C5H9NO2, charge 0, SMILES O=C([O-])[C@@H]1CCC[NH2+]1
- L-lysine (MNXM1364268; chebi:32551), C6H15N2O2, charge 1, SMILES [NH3+]CCCC[C@H]([NH3+])C(=O)[O-]
- L-aspartate (MNXM1364497; chebi:29991), C4H6NO4, charge -1, SMILES [NH3+][C@@H](CC(=O)[O-])C(=O)[O-]
- L-threonine (MNXM142; chebi:57926), C4H9NO3, charge 0, SMILES C[C@@H](O)[C@H]([NH3+])C(=O)[O-]
- L-valine (MNXM199; chebi:57762), C5H11NO2, charge 0, SMILES CC(C)[C@H]([NH3+])C(=O)[O-]
- glycine (MNXM29; chebi:57305), C2H5NO2, charge 0, SMILES [NH3+]CC(=O)[O-]
- L-isoleucine (MNXM728337; chebi:58045), C6H13NO2, charge 0, SMILES CC[C@H](C)[C@H]([NH3+])C(=O)[O-]
- L-serine (MNXM737787; chebi:33384), C3H7NO3, charge 0, SMILES [NH3+][C@@H](CO)C(=O)[O-]
- L-methionine (MNXM738804; chebi:57844), C5H11NO2S, charge 0, SMILES CSCC[C@H]([NH3+])C(=O)[O-]
- L-arginine (MNXM739527; chebi:32682), C6H15N4O2, charge 1, SMILES NC(=[NH2+])NCCC[C@H]([NH3+])C(=O)[O-]
- L-glutamate (MNXM741173; chebi:29985), C5H8NO4, charge -1, SMILES [NH3+][C@@H](CCC(=O)[O-])C(=O)[O-]
- L-tryptophan (MNXM741553; chebi:57912), C11H12N2O2, charge 0, SMILES [NH3+][C@@H](CC1=CNC2=C1C=CC=C2)C(=O)[O-]
- L-phenylalanine (MNXM741664; chebi:58095), C9H11NO2, charge 0, SMILES [NH3+][C@@H](CC1=CC=CC=C1)C(=O)[O-]
- L-tyrosine (MNXM76; chebi:58315), C9H11NO3, charge 0, SMILES [NH3+][C@@H](CC1=CC=C(O)C=C1)C(=O)[O-]
- L-cystine (MNXM927; chebi:35491), C6H12N2O4S2, charge 0, SMILES [NH3+][C@@H](CSSC[C@H]([NH3+])C(=O)[O-])C(=O)[O-]
- Protein (MNXM733324; seedM:cpd11463)

The same reaction in each source database:
- ModelSEED rxn31601 (R_Protein_synthesis_c): 1.527 L-Glutamate + 0.044 Glycine + 1.153 L-Alanine + 5.7e-05 L-Lysine + 0.414 L-Aspartate + 0.096 L-Arginine + 0.612 L-Serine + 0.123 L-Methionine + 0.004 L-Tryptophan + 0.313 L-Phenylalanine + 0.244 L-Tyrosine + 1.509 L-Leucine + 0.091 L-Histidine + 0.762 L-Proline + 0.249 L-Valine + 0.175 L-Threonine + 0.464 L-Isoleucine + 0.031 L-Cystine = Protein
